Erythromycin E (cpd04038) in ModelSEED biochemistry

formula C37H66NO14, charge 1, mass 748.0; SMILES CC[C@H]1OC(=O)[C@@H]2CO[C@@]3(C[C@@](C)(OC)[C@@H](O)[C@H](C)O3)O[C@H]2[C@H](C)[C@@H](O[C@@H]2O[C@H](C)C[C@H]([NH+](C)C)[C@H]2O)[C@](C)(O)C[C@@H](C)C(=O)[C@H](C)[C@@H](O)[C@]1(C)O; InChIKey PRUSTPADOGZAML-LMXGZOGMSA-O

KEGG C06634; MetaCyc CPD-13807

Formed in:
- O2 + Abomacetin => H2O + Erythromycin E (rxn03808)
- H2O [inside] + ATP [inside] + Erythromycin E [inside] => ADP [inside] + Phosphate [inside] + H+ [inside] + Erythromycin E [outside] (rxn18758, EC 3.6.3.44)